Text mining of the figure suggests these Homo sapiens genes: FECH, FXN, GLRX5

Caption: In eukaryotes, iron acquisition is mediated through metal or metal-siderophore transport. Cytosolic iron must first cross the semipermeable outer mitochondrial membrane and then be imported into the mitochondrial matrix for heme and Fe-S cluster synthesis through transferrin-mediated endosome-to-mitochondrial contact, termed kiss-and-run, and/or via divalent metal transporter (DMT1). Iron is transported across the tight diffusion barrier of the inner mitochondrial membrane by hydrophobic mitochondrial carrier proteins called mitoferrins (MFRN1, MFRN2), which may form a complex with ABCB10. In mitochondria, iron is inserted into protoporphyrin IX (PPIX) by ferrochelatase (FECH) to produce heme. The first step in the heme synthesis pathway involves the production of δ-aminolevulinic acid (ALA). ALA is then transported to the cytosol where the next four steps take place to form coproporphyrinogen III (CoPIII), which is transported back into mitochondria to form PPIX. Heme is transported outside of mitochondria via the 1b isoform of FLVCR (feline leukemia virus subgroup C cellular receptor) for incorporation into hemoproteins. Mitochondrial iron is also used for Fe-S cluster synthesis, which among other factors involves frataxin (FXN) and GLRX5 (glutaredoxin-related protein 5), which are exported into the cytosol by ABCB7. Fe-S clusters are essential for the efficient functional of the electron transport chain (ETC) to generate ATP in a process called oxidative phosphorylation. Excess iron can be stored in mitochondrial ferritin (MTFT).
Paper: Mitochondrial Iron in Human Health and Disease. Diane M. Ward, et al. Annu Rev Physiol. ;81:453-482. PMC6641538, F2
Pathway figure: In eukaryotes, iron acquisition is mediated through metal or metal-siderophore transport
